# Potassium citrate and potassium bicarbonate
KEGG drug D12048
Also called: Potassium citrate monohydrate and potassium hydrogen carbonate; Sibnayal (TN)

## Properties
Component: Potassium citrate, Potassium bicarbonate

## Efficacy
Supplement (potassimu)

## Classification
Anatomical Therapeutic Chemical (ATC) classification > A ALIMENTARY TRACT AND METABOLISM > A12 MINERAL SUPPLEMENTS > A12B POTASSIUM > A12BA Potassium > A12BA30 Potassium (different salts in combination)
New drug approvals in Europe [br08329.html] > European public assessment reports (EPAR) authorised medicine

## Comment
Treatment of distal renal tubular acidosis
ATC code: A12BA30

## Cross-references
PubChem: 497620461
